NtdR regulon
Bacillus subtilis subsp. subtilis str. 168, RegPrecise 3

Biological process: Neotrehalosadiamine biosynthesis
Effector: 3,3'-neotrehalosadiamine
Regulator family: LacI
Regulator locus tag: BSU10560
Regulog: NtdR - Bacillales
Regulator type: Transcription factor
Regulation mode: activator
Size: 4 genes in 2 operons
Method: comparative genomics reconstruction; positions are relative to the first gene's start codon

Regulated operons:
- ntdA-ntdB-ntdC. Site: ATGTTACCGATTTCAG at -74 (score 5.3). Genes: ntdA (BSU10550): NTD biosynthesis operon protein NtdA; ntdB (BSU10540): NTD biosynthesis operon putative hydrolase NtdB (EC 3.-.-.-); ntdC (BSU10530): NTD biosynthesis operon putative oxidoreductase NtdC (EC 1.-.-.-).
- ntdR. Site: CTGAAATCGGTAACAT at -45 (score 5.3). Genes: ntdR (BSU10560): Transcriptional regulator of neotrehalosadiamine utilization, LacI family.
